CER2, fatty acid elongation machinery component ECERIFERUM2 (Arabidopsis thaliana)
============================================================

Lipid-related gene in the LIPID MAPS Proteome Database (LMP011090). Gene ID 828553. UniProt Q39048.

Synonyms: ECERIFERUM 2; F22K18.290; F22K18_290; VC-2; VC2
Alternate names: fatty acid elongation machinery component ECERIFERUM2
Summary: Involved in C28 to C30 fatty acid elongation.
Disruption Phenotype: Bright green and glossy stems and siliques due to low abundance of cuticular wax. Increased levels of C26 and C28 alcohols and disappearance of C29 alkane and C30 alcohol in the stem wax. {ECO:0000269 PubMed:17376164, ECO:0000269 PubMed:8820603, ECO:0000269 PubMed:9390429}.
Function: Involved in biosynthesis of the epicuticular wax. Plays a role in very-long-chain fatty acid (VLCFA) biosynthesis and is required for C28 fatty acid elongation in stem. Despite its classification as a BAHD acyltransferase based on sequence homology, CER2 does not seem to share the catalytic mechanism of the members of the BAHD family. {ECO:0000269 PubMed:17376164, ECO:0000269 PubMed:22930748, ECO:0000269 PubMed:23384041}.
Similarity: Belongs to the plant acyltransferase family. {ECO:0000305}.
Subcellular Location: Endoplasmic reticulum. Nucleus {ECO:0000305}.
Tissue Specificity: Expressed at high levels in the epidermis of stems and young siliques. Expressed in flowers. {ECO:0000269 PubMed:23384041, ECO:0000269 PubMed:8820603}.
GO function: transferase activity, transferring acyl groups other than amino-acyl groups (IEA)
GO process: cell wall organization (IEA); very long-chain fatty acid biosynthetic process (IDA); wax biosynthetic process (IMP)
GO component: endoplasmic reticulum (IDA); nucleus (IDA)
Domains: Chloramphenicol acetyltransferase-like domain; Transferase